STMN2
Type: protein
Organism: Homo sapiens
Identifier: Q93045
Protein name: Stathmin-2

Curated causal relations that act on it:
1. MAPK10 (Mitogen-activated protein kinase 10) down-regulates STMN2 by phosphorylation at Ser73 (EAPRTLAsPKKKDLS), Ser62 (ELILKPPsPISEAPR).
  Evidence (PMID 11718727; Homo sapiens): We demonstrate that purified scg10 can be phosphorylated by two subclasses of mitogen-activated protein (map) kinases, c-jun n-terminal/stress-activated protein kinase (jnk/sapk) and p38 map kinase;jnk3/sapkbeta phosphorylation occurs at ser-62 and ser-73, residues that result in reduced microtubule-destabilizing activity for scg10.
2. MAPK3 (Mitogen-activated protein kinase 3) down-regulates the activity of STMN2 by phosphorylation at Ser62 (ELILKPPsPISEAPR), Ser73 (EAPRTLAsPKKKDLS).
  Evidence (PMID 9525956; Rattus norvegicus, brain): SCG10, a growth cone-enriched MT-destabilizing protein, has been recently characterized as an in vitro substrate for various serine/threonine kinases including PKA, MAP kinase, and CDK (19). We have found that SCG10 is phosphorylated in vivo in developing rat brain.  The sites for MAP kinase phosphorylation were identified as Ser-62 and Ser-73 of SCG10 By expressing a series of phosphorylation site mutants, we showed that the MT-destabilizing effect of SCG10 could be modulated. While the nonphosphorylatable mutant showed higher activity than the wild-type protein, the activity of the mutant in which phosphorylation on all four sites was mimicked by an aspartate residue was greatly reduced. These data suggest that the nonphosphorylated state of SCG10 represents the most active form of the protein.
3. PRKACA (cAMP-dependent protein kinase catalytic subunit alpha) down-regulates the activity of STMN2 by phosphorylation at Ser50 (KQINKRAsGQAFELI), Ser97 (AAEERRKsQEAQVLK).
  Evidence (PMID 9525956; Chlorocebus aethiops, COS-7 cell): Using in vitro phosphorylated recombinant protein, four phosphorylation sites were identified in the SCG10 sequence. Ser-50 and Ser-97 were the target sites for protein kinase A. phosphorylation negatively regulates the microtubule-depolymerizing activity of SCG10 and that all four sites participate in this regulation